# PUB13 (plant U-box 13)

Organism: Arabidopsis thaliana
Source: UbiBrowser, known E3 ligase substrates

E3 family: Other

Substrates (1):
- FLS2: The Arabidopsis PUB13 has been shown to attenuate the pattern recognition receptor FLS2-mediated immune signaling by ubiquitinating FLS2 and consequently promoting its degradation by the 26S proteasome; PMID 29868071
